Automatic matches of the figure's words to Homo sapiens gene names (unchecked): TF, CA12, EGR1

Caption: Schematic representation of 17β-Estradiol induced estrogen receptor-α, β, and GPER signaling. (I) The amino acid sequence position is shown for each domain and the homology between ERα and ERβ. Genomic pathway: (II) The E2/ER complex can bind to estrogen response elements (ERE) within the target gene promoter or regulate gene transcription by interacting with other transcription factors (TF), e.g. AP-1 and Sp1. (III) In addition, E2/ER complex activates signaling transduction pathways, leading to phosphorylation of ER or other bound transcription factors modulating gene expression. (IV) E2 initiated cellular and mitochondrial ER/GPER genomic and non-genomic actions modulate mitochondrial respiration, ATP production, and ROS formation. (Figure created with BioRender.com).
Paper: Distribution and Effects of Estrogen Receptors in Prostate Cancer: Associated Molecular Mechanisms. Adrián Ramírez-de-Arellano, et al. Front Endocrinol (Lausanne). 2021;12:811578. PMC8786725, F1
Pathway figure: Distribution and Effects of Estrogen Receptors in Prostate Cancer: Associated Molecular Mechanisms
